OSW1 (SGD:S000005781)
Organism: Saccharomyces cerevisiae S288C
Type: Gene Ontology causal activity model

Annotated activities:
- OSW1 has no recorded molecular function [no data found: GO_REF:0000015]
- OSW1 acts in ascospore formation [mutant phenotype: PMID 17110477]
- OSW1 acts in ascospore wall assembly [mutant phenotype: PMID 15590821]
Other statements:
- OSW1 (located in prospore membrane) [direct assay: PMID 15590821]